MNXR200335: reaction in the MetaNetX namespace

Reaction: an antimicrobial peptide [side 1] + H(+) [side 2] + ADP [side 2] + phosphate [side 2] = an antimicrobial peptide [side 2] + ATP [side 2] + H2O [side 2]
Mass and charge balanced. Transport between compartments.
EC numbers: 7.4.2

The same reaction in each source database:
- MetaCyc RXN-23858: an antimicrobial peptide [inside] + ATP [inside] + H2O [inside] => an antimicrobial peptide [outside] + ADP [inside] + phosphate [inside] + H+ [inside]
